ALK (anaplastic lymphoma receptor tyrosine kinase)
Signalling relations curated in SPIKE. Organism: Homo sapiens.

Member of: RTKs (family)
Interacts with: ARHGAP9 (Y2H) [PMID 17145710]; USF2 (Y2H) [PMID 17145710]; CNBP (Y2H) [PMID 17145710]; MAP2K7 (Y2H) [PMID 17145710]; PTN (IP) [PMID 16713569]; IRS4 (Y2H) [PMID 17145710]; PTPRK (Y2H) [PMID 17145710]; MED19 (Y2H) [PMID 17145710]; RAD17 (Y2H) [PMID 17145710]; CDK13 (Y2H) [PMID 17145710]; RASA1 (IP) [PMID 16713569]; RELA (Y2H) [PMID 17145710]; DGKZ (Y2H) [PMID 17145710]; CDC14B (Y2H) [PMID 17145710]; ACTB (Y2H) [PMID 17145710]; CDKN2A (Y2H) [PMID 17145710]; PLCB2 (Y2H) [PMID 17145710]; PLCG1 (Y2H) [PMID 17145710]; PIK3R1 (IP) [PMID 15680399]; PIK3R2 (Y2H) [PMID 17145710]; PDLIM5 (Y2H) [PMID 17145710]; PPID (Y2H) [PMID 17145710]; PPP2R5E (Y2H) [PMID 17145710]; SOCS1 (Y2H) [PMID 17145710]; MCC (Y2H) [PMID 17145710]
Interacts with: EIF4B (Y2H) [PMID 17145710]; MDM2 (Y2H) [PMID 17145710]; EPHA1 (Y2H) [PMID 17145710]; EPHB3 (Y2H) [PMID 17145710]; IKBKE (Y2H) [PMID 17145710]; SOCS5 (Y2H) [PMID 17145710]; CSH1 (Y2H) [PMID 17145710]; SMC6 (Y2H) [PMID 17145710]; CASKIN1 (Y2H) [PMID 17145710]; PRMT2 (Y2H) [PMID 17145710]; HSPD1 (Y2H) [PMID 17145710]; CENPF (Y2H) [PMID 17145710]; IRS1 (Y2H) [PMID 17145710]; IRF7 (Y2H) [PMID 17145710]; NCOA6 (Y2H) [PMID 17145710]; INSL3 (Y2H) [PMID 17145710]; PDX1 (Y2H) [PMID 17145710]; MAPK8IP3 (Y2H) [PMID 17145710]; JAK2 (Y2H) [PMID 17145710]; ITPR3 (Y2H) [PMID 17145710]; ITK (Y2H) [PMID 17145710]; INSL6 (Y2H) [PMID 17145710]; KRT18 (Y2H) [PMID 17145710]; UBASH3A (Y2H) [PMID 17145710]; RAB35 (Y2H) [PMID 17145710]
Interacts with: LMNB1 (Y2H) [PMID 17145710]; MARK1 (Y2H) [PMID 17145710]; FN3K (Y2H) [PMID 17145710]; SHC1 (IP) [PMID 16713569]; SH3GL3 (Y2H) [PMID 17145710]; MAP2K4 (Y2H) [PMID 17145710]; MED29 (Y2H) [PMID 17145710]; STAT3 (Y2H) [PMID 17145710]; MTIF2 (Y2H) [PMID 17145710]; MED9 (Y2H) [PMID 17145710]; KRT74 (Y2H) [PMID 17145710]; MEP1B (Y2H) [PMID 17145710]; MAP3K5 (Y2H) [PMID 17145710]; MAP3K3 (Y2H) [PMID 14743216, 17145710]; MAP3K1 (Y2H) [PMID 17145710]; SMARCA4 (Y2H) [PMID 17145710]; TP53 (Y2H) [PMID 17145710]; TOP1 (Y2H) [PMID 17145710]; TRAF6 (Y2H) [PMID 17145710]; MED10 (Y2H) [PMID 17145710]; HLA-B (Y2H) [PMID 17145710]; GRB2 (Y2H) [PMID 17145710]; GRB7 (Y2H) [PMID 17145710]; PA2G4 (Y2H) [PMID 17145710]; NUMA1 (Y2H) [PMID 17145710]
Interacts with: NUP98 (Y2H) [PMID 17145710]; MYLK (Y2H) [PMID 17145710]; GAK (Y2H) [PMID 17145710]; MAP3K14 (Y2H) [PMID 17145710]